Caption: In homeostatic conditions, IL-6R shedding from Tregs enables IL-6 trans-signaling through gp130 on epithelial cells, leading to STAT3 phosphorylation and activation of pro-repair gene programs. In IL-6R–deficient Tregs, trans-signaling is disrupted, resulting in downregulation of JAK/STAT3, MAPK and WNT signaling pathways, which impairs normal epithelial response to injury (such as inflammation) (Created in BioRender. Druliner, B. (2025) https://BioRender.com/aa8ypa7)
Paper: Treg-specific IL-6R signaling: a novel role in the regulation of the intestinal epithelium. Emily E. Klatt, et al. Am J Physiol Gastrointest Liver Physiol. 2025 Dec 01;329(6). PMC12724081, F6
Pathway figure: Proposed model of how loss of IL-6R on Tregs disrupts epithelial cell programs
